Type: protein
Organism: Homo sapiens

Targets:
- [this protein] up-regulates PARD3 by phosphorylation at Ser873. PMID 22883624
- [this protein] up-regulates the activity of PINK1 by phosphorylation at Thr313. PMID 22238344
- [this protein] up-regulates the quantity of RAB11FIP1 by phosphorylation at Ser234. PMID 28396819
- [this protein] up-regulates RAB11FIP2 by phosphorylation at Ser227. PMID 16775013
- [this protein] up-regulates UTRN by phosphorylation at Ser1258. PMID 19945424
- [this protein] down-regulates ARHGEF2 by phosphorylation at Ser960, Ser886. PMID 22072711
- [this protein] down-regulates the activity of BAIAP2 by phosphorylation at Ser366. PMID 21282462
- [this protein] down-regulates HDAC7 by phosphorylation at Ser155. PMID 16980613
- [this protein] down-regulates the activity of KIF13B by phosphorylation at Ser1410, Ser1381. PMID 20194617
- [this protein] down-regulates the activity of KSR1 by phosphorylation at Ser406. PMID 22206009
- [this protein] down-regulates the activity of MAPT by phosphorylation at Ser355. PMID 10090741
- [this protein] down-regulates the activity of MAPT by phosphorylation at Ser267, Ser324. PMID 10090741
- [this protein] down-regulates the quantity of MAPT by phosphorylation. PMID 36048712
- [this protein] down-regulates the activity of TNK1 by phosphorylation at Ser502. PMID 34504101

Regulator: MARK2
Identifier: Q7KZI7
Protein name: Serine/threonine-protein kinase MARK2